HSPE1 (heat shock 10kDa protein 1 (chaperonin 10))
Signalling relations curated in SPIKE. Organism: Homo sapiens.

- Member of: HSP60-HSP10 (complex)
- Interacts with: HLA-B (Y2H) [PMID 17145710]; TNFRSF14 (Y2H) [PMID 17145710]; TNFRSF10D (Y2H) [PMID 17145710]; ATG5 (Y2H) [PMID 17145710]; MPG (Y2H) [PMID 17145710]; UNC119 (IP) [PMID 16169070]; LRIF1 (Y2H) [PMID 16169070]; TLE1 (IP) [PMID 16169070]; TRAF6 (Y2H) [PMID 17145710]; RIF1 (Y2H) [PMID 17145710]; SAT1 (IP) [PMID 16169070]; GBP2 (IP) [PMID 16169070]; CRMP1 (IP) [PMID 16169070]; IKBKE (Y2H) [PMID 17145710]; APLP1 (IP) [PMID 16169070]; ERG28 (IP) [PMID 16169070]; ILK (Y2H) [PMID 17145710]; FBXO11 (Y2H) [PMID 17145710]; KPNA5 (IP) [PMID 16713569]; EPB41 (Y2H) [PMID 17145710]; CCR5 (Y2H) [PMID 17145710]; EEF1A1 (IP) [PMID 16169070]; DSTYK (Y2H) [PMID 17145710, 17353931]; VHL (Y2H) [PMID 17145710]; ZHX1 (IP) [PMID 16169070, 16713569]
- Interacts with: GBP7 (Y2H) [PMID 16169070]; FTSJ1 (Y2H) [PMID 17145710]; KPNA6 (IP) [PMID 16713569]